Proposed model for H2O2 stimulation of CFTR
Hydrogen peroxide stimulation of CFTR reveals an Epac-mediated, soluble AC-dependent cAMP amplification pathway common to GPCR signalling. P Ivonnet, et al. Br J Pharmacol. 2015 Jan;172(1):173-184. PMC4280976, Figure 7

Proposed model for H2O2 stimulation of CFTR. In differentiated NHBE cells, H2O2 activates the GPCRs EP1 and EP4. EP4, that appears responsible for the majority of the H2O2response (Conner et al., ), and albuterol both activate Gαs to stimulate tmAC. Increased cAMP activates PKA to stimulate CFTR-mediated Cl− secretion and basolateral Kv7.1 K+ secretion. Also, cAMP activation of Epac initiates a Ca2+ signal presumably through PLC stimulation. This Epac-dependent Ca2+ signal stimulates both tmAC and sAC to amplify the cAMP/PKA pathway.
